Organism: Homo sapiens
EC: 2.4.3.3

Reactions:
Cytidine 5'-monophosphate-N-acetylneuraminic acid + glycano-beta-D-galactosyl-1,3-(N-acetyl-D-galactosaminyl)-glycoprotein = Cytidine monophosphate + glycano-beta-D-galactosyl-(2,6-alpha-N-acetylneuraminyl)-(N-acetyl-D-galactosaminyl)-glycoprotein (experimental data)

Pathways:
protein glycosylation

Associated metabolites:
Cytidine 5'-monophosphate-N-acetylneuraminic acid; Cytidine monophosphate

Gene Ontology:
Biological process: O-glycan processing; post-translational protein modification
Cellular component: Golgi membrane; integral to Golgi membrane
Molecular function: sialyltransferase activity

Protein: Alpha-N-acetylgalactosaminide alpha-2,6-sialyltransferase 2 (gene ST6GALNAC2, UniProt Q9UJ37, HMDBP11954, locus 17q25.1); also called GalNAc alpha-2,6-sialyltransferase II, ST6GalNAc II, SThM, Sialyltransferase 7B, ST6GalNAcII, SIAT7-B